Organism: Methylobacterium sp. (strain 4-46)

Member: Ubiquinone biosynthesis O-methyltransferase, gene ubiG (M446_4744), UniProt B0UAV0, EC 2.1.1.222, 2.1.1.64
  a 3-demethylubiquinol + S-adenosyl-L-methionine = a ubiquinol + S-adenosyl-L-homocysteine + H(+) [RHEA:44380]
  a 3-(all-trans-polyprenyl)benzene-1,2-diol + S-adenosyl-L-methionine = a 2-methoxy-6-(all-trans-polyprenyl)phenol + S-adenosyl-L-homocysteine + H(+) [RHEA:31411]
  Function: O-methyltransferase that catalyzes the 2 O-methylation steps in the ubiquinone biosynthetic pathway.
  Evidence for the pathway: by sequence model

Pathway: ubiquinone biosynthesis (cofactor biosynthesis) in Methylobacterium sp. (strain 4-46).
